Relations of Homo sapiens UXT in Comparative Toxicogenomics Database, through Pathway Commons
This database curates links between chemicals and genes. Its gene-to-gene pairs are inferred by rule, often only because both genes are linked to the same chemical, so the cited papers may not show a direct effect.

UXT controls expression of BRIP1 [PMID 19318562]; KLK3 [PMID 19318562]; NKX3-1 [PMID 19318562].
UXT has its state changed by AQP7 [PMID 11972053, 32406909]; AQP9 [PMID 11972053, 19341753, 32406909]; AS3MT [PMID 28537708, 32406909]; CTSL [PMID 23968587, 32406909]; GSTO1 [PMID 16930657, 32406909]; PNP [PMID 12928150, 19248796, 32406909]; SLCO1B1 [PMID 16479312, 32406909].
UXT is affected by 17beta-hydroxy-17-methylestra-4,9,11-trien-3-one [PMID 19318562]; 5-fluorouracil [PMID 15585135, 16803524]; CD437 [PMID 12958071]; aflatoxin B1 [PMID 27153756]; arsenite(3-) [PMID 32406909]; benzo[a]pyrene [PMID 27901495]; bleomycin A5 [PMID 21040473]; cobalt dichloride [PMID 19376846]; cyclosporin A [PMID 25562108, 27989131]; disodium selenite [PMID 18175754]; glycidyl methacrylate [PMID 36641056]; valproic acid [PMID 23179753, 25979313, 29154799].
UXT is in a complex with ATR; G3BP1; KLK3; NKX3-1.